Relations of Homo sapiens 2-hydro-beta-NADP(4-) in HumanCyc, through Pathway Commons
These relations were computed from reaction records, so a cited paper may support only one of the underlying steps.

2-hydro-beta-NADP(4-) is produced from NADPH(4-).
2-hydro-beta-NADP(4-) is used to produce hydrogen peroxide.